GPSM2 (G protein signaling modulator 2)
Homo sapiens, PhosphoSitePlus regulatory sites

Protein type: G protein regulator, misc.
UniProt: P81274

Modified sites with a known effect (2):
- S408 phosphorylation: PKLGRRHsMENMELM | function: molecular association, regulation; intracellular localization | process: cell cycle regulation | protein binding: G-alpha i2 (disrupted) | note: stimulates binding to 14-3-3 | PMID 20933426
- T457 phosphorylation: LKGKKYKtNSSTKVL | process: cell cycle regulation; cell growth, altered | note: plays a critical role in cytokinesis | PMID 20589935
